Organism: Arabidopsis thaliana
Source: PlantGSEA

Genes (253):
ABCG15, ACA4, ACLA-1, AFB5, AGP31, AGP9, ALDH11A3, ALP, ANNAT2, APG1, APR3, APX1, APX3, ARFA1F, AT1G04770, AT1G06360, AT1G09750, AT1G10690, AT1G11820, AT1G12000, AT1G13930, AT1G14670, AT1G17200, AT1G23410, AT1G29240,
AT1G32470, AT1G54010, AT1G54410, AT1G55360, AT1G60160, AT1G62770, AT1G63850, AT1G64650, AT1G64680, AT1G67360, AT1G70480, AT1G71500, AT1G74470, AT1G76400, AT1G77200, AT1G78060, AT1G80530, AT1G80640, AT2G05790, AT2G07678, AT2G21250, AT2G24280, AT2G25980, AT2G27385, AT2G30766,
AT2G32520, AT2G33630, AT2G34590, AT2G35130, AT2G37120, AT2G37660, AT2G44060, AT3G02630, AT3G05060, AT3G08960, AT3G09440, AT3G20370, AT3G21215, AT3G23880, AT3G48140, AT4G02530, AT4G12980, AT4G16190, AT4G22280, AT4G26400, AT4G27280, AT4G27720, AT4G30620, AT4G30650, AT4G32460,
AT4G33930, AT4G34300, AT4G35785, AT5G01590, AT5G13520, AT5G19340, AT5G19740, AT5G19760, AT5G26260, AT5G40880, AT5G41670, AT5G43830, AT5G45490, AT5G45670, AT5G47190, AT5G48480, AT5G55370, AT5G62890, ATGRIP, ATMS1, ATPC1, ATS1, BASS2, BGAL10, BGLU21,
c-NAD-MDH2, CAB1, CAB2, CAB3, CAO, CDPK6, CHLI1, COL9, COR413-PM1, CP1, CRD1, CRT1b, CSLA02, CYP96A11, DEG2, DELTA-VPE, DRT100, DRT112, EGY2, emb2394, EMP1, ENODL18, ER, EXP3, EXPA15,
EXPA20, EXPA9, FAD2, FAD3, FAD7, FAR1, FBA2, FBA8, FD1, FER1, Fes1B, FMO GS-OX4, FUM1, G-TMT, GAE6, GAPA, GAPB, GASA6, GATA2, GDCH, GIL1, GLDP1, GLDP2, GOS12, GPAT4,
GPX8, GRP-3, GSTU20, HHP2, HHP3, HSP21, Hsp70-2, iPGAM1, iPGAM2, IQD31, JAL33, KASI, KCS10, KCS8, LHB1B2, LHCA1, LHCA2, LHCA3, LHCB3, LIL3:2, LP1, LTA2, MAP65-2, MDAR1, MIOX2,
MLP28, MS2, MSL6, MTHFR2, NAI2, NDPK2, NDPK3, NIP5;1, PAP12, PAP29, PDCB1, PDF1, PDIL1-1, PGM, PHS1, PIL5, PIP3, PLAT2, PMDH2, PME3, PORB, PPCK1, PRK, PRR5, PRXQ,
PRXR1, PSAF, PSAH-1, PSBO1, PSBQA, PSBX, PTB2, RABA1b, RABG3c, RACK1B_AT, RACK1C_AT, RBCS1A, RBCS2B, RCA, RD19, RD21A, RFNR2, RPB5D, RPS5B, SAG21, SAM-2, SAM1, SBP3, SBT1.3, scpl29,
scpl48, SHD, SK13, sks17, sks5, SLD1, STP14, SVB, TAR2, TCH4, TMN6, TUA2, TUA4, TUA6, TUB1, TUB3, TUB4, TUB5, TUB6, UDG4, UXS3, WLIM1, XBAT31, XTH19, XTH31,
XTH5, XYL1, ZW9

Upregulated genes in only aba2 mutant dry seeds (Table S3 PubmedID:20088898)

Gene set: OKAMOTO_ONLY-ABA2-MUTANT_DRY-SEED_UP
The phytohormone abscisic acid (ABA) plays important roles in the induction and maintenance of seed dormancy. Although application of exogenous ABA inhibits germination, the effects of exogenous ABA on ABA-mediated gene transcription differ from those of endogenous ABA. To understand how endogenous ABA regulates the transcriptomes in seeds, we performed comprehensive expression analyses using whole-genome Affymetrix tiling arrays in two ABA metabolism mutants ¨C an ABA-deficient mutant (aba2) and an ABA over-accumulation mutant (cyp707a1a2a3?triple mutant). Hierarchical clustering and principal components analyses showed that differences in endogenous ABA levels do not influence global expression of stored mRNA in dry seeds. However, the transcriptome after seed imbibition was related to endogenous ABA levels in both types of mutant. Endogenous ABA-regulated genes expressed in imbibed seeds included those encoding key ABA signaling factors and gibberellin-related components. In addition, cohorts of ABA-upregulated genes partially resembled those of dormant genes, whereas ABA-downregulated genes were partially overlapped with after-ripening-regulated genes. Bioinformatic analyses revealed that 6105 novel genes [non-Aradopsis Genome Initiative (AGI) transcriptional units (TUs)] were expressed from unannotated regions. Interestingly, approximately 97% of non-AGI TUs possibly encoded hypothetical non-protein-coding RNAs, including a large number of antisense RNAs. In dry and imbibed seeds, global expression profiles of non-AGI TUs were similar to those of AGI genes. For both non-AGI TUs and AGI code genes, we identified those that were regulated differently in embryo and endosperm tissues. Our results suggest that transcription in Arabidopsis seeds is more complex and dynamic than previously thought.
Authors: Liming Lai and Xijin Ge
Collection: Literature
